Organism: Homo sapiens
Source: CollecTRI2
Regulator class: transcription cofactor
Content: signed links from curated resources and from text mining of abstracts (ExTRI2); counts in brackets are statements of an increase or a decrease

Activated targets (98):
- NQO1 (NAD(P)H quinone dehydrogenase 1): ExTRI2 (2 up, 0 down); PMID 33532182, 30784091
- DSPP (dentin sialophosphoprotein): ExTRI2; PMID 24565659
- CD47 (CD47 molecule): ExTRI2; PMID 37897313
- DGAT1 (diacylglycerol O-acyltransferase 1): ExTRI2; PMID 30641770, 20047575
- COL1A1 (collagen type I alpha 1 chain): ExTRI2 (2 up, 1 down); PMID 21981042, 28990056, 28983623
- UQCRC2 (ubiquinol-cytochrome c reductase core protein 2): ExTRI2; PMID 33482921
- G6PD (glucose-6-phosphate dehydrogenase): ExTRI2; PMID 30514106
- ATG5 (autophagy related 5): ExTRI2; PMID 32619399
- GSK3A (glycogen synthase kinase 3 alpha): ExTRI2; PMID 28355558
- ATM (ATM serine/threonine kinase): ExTRI2; PMID 36367517
- IL17A (interleukin 17A): ExTRI2; PMID 38135684
- ALPP (alkaline phosphatase, placental): ExTRI2 (2 up, 0 down); PMID 24565659, 34239868
- CYP19A1 (cytochrome P450 family 19 subfamily A member 1): ExTRI2; PMID 37936548
- PRDX1 (peroxiredoxin 1): ExTRI2 (2 up, 0 down); PMID 33600943
- COX5B (cytochrome c oxidase subunit 5B): ExTRI2; PMID 33482921
- NPHS2 (NPHS2 stomatin family member, podocin): ExTRI2; PMID 37640899
- ART3 (ADP-ribosyltransferase 3 (inactive)): ExTRI2; PMID 36215696
- PLOD1 (procollagen-lysine,2-oxoglutarate 5-dioxygenase 1): ExTRI2; PMID 37936548
- PPARGC1A (PPARG coactivator 1 alpha): ExTRI2 (8 up, 0 down); PMID 33274005, 32206298, 36315407, 28723567, 21373642, 30641770, 33016468, 37734463 and 1 more
- CAT (catalase): ExTRI2 (2 up, 1 down); PMID 33436551, 26786260, 37185874
- GH1 (growth hormone 1): ExTRI2; PMID 21098266
- PODXL (podocalyxin like): ExTRI2; PMID 37640899
- APEX1 (apurinic/apyrimidinic endodeoxyribonuclease 1): ExTRI2; PMID 26063178
- PFKFB3 (6-phosphofructo-2-kinase/fructose-2,6-biphosphatase 3): ExTRI2; PMID 33634990
- SNAI1 (snail family transcriptional repressor 1): ExTRI2 (3 up, 4 down); PMID 33532024, 30577808, 37640899, 30675128, 30524965
- CCNA1 (cyclin A1): ExTRI2; PMID 33532182
- ACE2 (angiotensin converting enzyme 2): ExTRI2 (2 up, 0 down); PMID 33631165, 29069788, 32682786
- FOXM1 (forkhead box M1): ExTRI2; PMID 33171439
- PDK4 (pyruvate dehydrogenase kinase 4): ExTRI2; PMID 29319170, 36396113
- NANOG (Nanog homeobox): ExTRI2; PMID 29557214
- NFKBIA (NFKB inhibitor alpha): ExTRI2; PMID 29317652
- MCL1 (MCL1 apoptosis regulator, BCL2 family member): ExTRI2; PMID 28393212
- BGLAP (bone gamma-carboxyglutamate protein): ExTRI2; PMID 24510807
- KRT8 (keratin 8): ExTRI2; PMID 37611438
- IL4 (interleukin 4): ExTRI2 (2 up, 0 down); PMID 31113929
- AKR1B1 (aldo-keto reductase family 1 member B): ExTRI2 (3 up, 0 down); PMID 27536992
- ANGPTL4 (angiopoietin like 4): ExTRI2; PMID 20047575
- TERF1 (telomeric repeat binding factor 1): ExTRI2; PMID 28659816
- COL2A1 (collagen type II alpha 1 chain): ExTRI2 (2 up, 0 down); PMID 37550003, 36593966
- MAPK1 (mitogen-activated protein kinase 1): ExTRI2 (4 up, 2 down); PMID 28393212, 29373150, 28904859, 29100306, 31257493
- ABCA1 (ATP binding cassette subfamily A member 1): ExTRI2; PMID 33952798, 28296196
- POMC (proopiomelanocortin): ExTRI2 (5 up, 1 down); PMID 33583107, 32278654
- TJP1 (tight junction protein 1): ExTRI2; PMID 37082736
- CDK1 (cyclin dependent kinase 1): ExTRI2; PMID 31593883
- IHH (Indian hedgehog signaling molecule): ExTRI2 (2 up, 0 down); PMID 24149372
- SIRT3 (sirtuin 3): ExTRI2 (2 up, 0 down); PMID 36653345, 31318577
- MBP (myelin basic protein): ExTRI2; PMID 34906231
- UQCRFS1 (ubiquinol-cytochrome c reductase, Rieske iron-sulfur polypeptide 1): ExTRI2; PMID 33482921
- OCLN (occludin): ExTRI2; PMID 37082736
- CTH (cystathionine gamma-lyase): ExTRI2; PMID 25543188
- ABCG1 (ATP binding cassette subfamily G member 1): ExTRI2; PMID 32642006, 28296196
- BECN1 (beclin 1): ExTRI2 (4 up, 0 down); PMID 32619399, 29286133, 38172884, 26180037, 32682786
- NOS3 (nitric oxide synthase 3): ExTRI2 (3 up, 0 down); PMID 36720357
- TGFB1 (transforming growth factor beta 1): ExTRI2 (2 up, 1 down); PMID 36988443, 29069788, 21981042
- GATA5 (GATA binding protein 5): ExTRI2; PMID 30894089
- CYP11A1 (cytochrome P450 family 11 subfamily A member 1): ExTRI2; PMID 37936548
- SIRT4 (sirtuin 4): ExTRI2; PMID 36653345
- GAPDH (glyceraldehyde-3-phosphate dehydrogenase): ExTRI2; PMID 31114231
- CXCL8 (C-X-C motif chemokine ligand 8): ExTRI2 (4 up, 1 down); PMID 23086953, 23132960, 22452634
- FASLG (Fas ligand): ExTRI2 (2 up, 1 down); PMID 34713381, 30787391, 38100921
- NPHS1 (NPHS1 adhesion molecule, nephrin): ExTRI2; PMID 37640899
- UCP1 (uncoupling protein 1): ExTRI2; PMID 33274005
- TERT (telomerase reverse transcriptase): ExTRI2; PMID 28659816
- NDUFB8 (NADH:ubiquinone oxidoreductase subunit B8): ExTRI2; PMID 33482921
- FOS (Fos proto-oncogene, AP-1 transcription factor subunit): ExTRI2; PMID 24495875
- SOX2 (SRY-box transcription factor 2): ExTRI2; PMID 29557214
- ACSL5 (acyl-CoA synthetase long chain family member 5): ExTRI2; PMID 36831330, 36328906
- PDP1 (pyruvate dehydrogenase phosphatase catalytic subunit 1): ExTRI2 (2 up, 0 down); PMID 33482921
- TRPM2 (transient receptor potential cation channel subfamily M member 2): ExTRI2; PMID 23086953
- HMOX1 (heme oxygenase 1): ExTRI2 (4 up, 0 down); PMID 28536120, 31216030, 34240732, 26768768, 33532182, 30784091
- FOXC1 (forkhead box C1): ExTRI2; PMID 33777677
- EGLN1 (egl-9 family hypoxia inducible factor 1): ExTRI2; PMID 31938419
- ACAN (aggrecan): ExTRI2; PMID 36592706
- FOXO3 (forkhead box O3): ExTRI2 (2 up, 0 down); PMID 32798974, 30542728, 31149050, 30641770
- NFE2L2 (NFE2 like bZIP transcription factor 2): ExTRI2 (24 up, 3 down); PMID 34233231, 34240732, 36356655, 30784091, 31759967, 33123950, 35917770, 33532182 and 10 more
- MAP1LC3A (microtubule associated protein 1 light chain 3 alpha): ExTRI2; PMID 32682786
- FOXP3 (forkhead box P3): ExTRI2; PMID 32798974
- LIF (LIF interleukin 6 family cytokine): ExTRI2; PMID 36982232
- CDH2 (cadherin 2): ExTRI2 (3 up, 3 down); PMID 30655890, 31551254, 32143002, 30524965
- RSPO1 (R-spondin 1): ExTRI2 (5 up, 0 down); PMID 29387864
- CALCA (calcitonin related polypeptide alpha): ExTRI2; PMID 31194993
- ROCK1 (Rho associated coiled-coil containing protein kinase 1): ExTRI2; PMID 35842903
- CTNNB1 (catenin beta 1): ExTRI2; PMID 27746184, 35563783
- SLC2A4 (solute carrier family 2 member 4): ExTRI2 (2 up, 0 down); PMID 34212132, 31194993
- FOXO1 (forkhead box O1): ExTRI2; PMID 32798974, 33052223, 21373642, 35157928, 31268397
- SOD2 (superoxide dismutase 2): ExTRI2; PMID 35798905
- VIM (vimentin): ExTRI2 (3 up, 1 down); PMID 31551254, 32143002, 30675128, 30524965
- MGARP (mitochondria localized glutamic acid rich protein): ExTRI2; PMID 37936548
- PPARA (peroxisome proliferator activated receptor alpha): ExTRI2 (4 up, 1 down); PMID 31851938, 31708789, 30641770, 36831330
- SRXN1 (sulfiredoxin 1): ExTRI2; PMID 33600943
- IFNG (interferon gamma): ExTRI2; PMID 36988443
- MAG (myelin associated glycoprotein): ExTRI2; PMID 34906231
- GPX4 (glutathione peroxidase 4): ExTRI2 (3 up, 0 down); PMID 37860888
- PRKAA2 (protein kinase AMP-activated catalytic subunit alpha 2): ExTRI2; PMID 30078674, 33016468
- ENDOG (endonuclease G): ExTRI2 (2 up, 0 down); PMID 35798905
- BDNF (brain derived neurotrophic factor): ExTRI2; PMID 29049850
- DMP1 (dentin matrix acidic phosphoprotein 1): ExTRI2; PMID 32236974, 24565659
- CEBPB (CCAAT enhancer binding protein beta): ExTRI2 (2 up, 0 down); PMID 29563873

Repressed targets (180):
- ABCB1: ExTRI2 (4 up, 1 down); PMID 29563873
- ACTG2: ExTRI2; PMID 33654247, 25475987
- ACVR2B (activin A receptor type 2B): ExTRI2; PMID 28928419
- AKT1: ExTRI2 (4 up, 4 down); PMID 33016468, 20847051, 24436432, 26629408, 28130175, 31842909, 29957460
- ANXA2: ExTRI2 (0 up, 2 down); PMID 35896220, 29217762
- APAF1: ExTRI2; PMID 29952043
- ARG1: ExTRI2; PMID 37199639
- ATF2: ExTRI2; PMID 33631165
- ATF4: ExTRI2 (0 up, 2 down); PMID 29874586
- BACH1: ExTRI2 (0 up, 5 down); PMID 28536120, 30660577
- BAX: ExTRI2 (2 up, 7 down); PMID 26861461, 28238784, 33732369, 33800266, 28677777, 36760260, 31257493, 30464510
- BCL2: ExTRI2 (4 up, 3 down); PMID 33732369, 23982738, 28656307, 30464510, 31257493, 33800266, 28677777, 31090947
- BIRC5: ExTRI2 (0 up, 2 down); PMID 23041974
- BMP2: ExTRI2 (1 up, 1 down); PMID 36728900, 36367517
- CASP3: ExTRI2 (0 up, 3 down); PMID 31257493, 31603194
- CASP9: ExTRI2; PMID 29952043
- CAV1: ExTRI2; PMID 35167876
- CCL2: ExTRI2 (0 up, 9 down); PMID 34233231, 28477980, 31401381, 28039864
- CCL3: ExTRI2; PMID 37529050
- CCL4: ExTRI2; PMID 37529050
- CCN2: ExTRI2; PMID 29069788
- CCND1: ExTRI2 (2 up, 4 down); PMID 29100306, 28656307, 36396113, 33532182, 27746184, 29957460
- CD163: ExTRI2; PMID 37199639
- CD274: ExTRI2 (0 up, 2 down); PMID 36760260
- CD40: ExTRI2 (0 up, 2 down); PMID 36958525
- CDC25A: ExTRI2 (0 up, 3 down); PMID 29552180
- CDH1 (cadherin 1): ExTRI2 (0 up, 2 down); PMID 31551254, 30675128, 32143002
- CDKN1A: ExTRI2 (0 up, 3 down); PMID 29374686, 23201774, 25683165
- CDKN1B: ExTRI2 (1 up, 1 down); PMID 27794562
- CDKN2A: ExTRI2 (0 up, 5 down); PMID 33568575, 26654351, 25683165, 25819580
- CHEK1: ExTRI2; PMID 26675349
- CHMP2B: ExTRI2 (0 up, 2 down); PMID 35235147
- CIDEC: ExTRI2; PMID 30530497
- COX8A: ExTRI2; PMID 23132960
- CREB1: ExTRI2 (1 up, 2 down); PMID 35379817, 37898986
- CX3CL1: ExTRI2; PMID 29069788
- CXCL10: ExTRI2; PMID 34212132
- CXCL3: ExTRI2; PMID 36982232
- CXCL5: ExTRI2; PMID 36982232
- EP300: ExTRI2; PMID 30912134
- ERO1A: ExTRI2 (0 up, 4 down); PMID 37598403
- ESR1: ExTRI2 (3 up, 4 down); PMID 30912134, 30787391
- ESRRG: ExTRI2 (0 up, 3 down); PMID 32701506
- F3: ExTRI2 (0 up, 2 down); PMID 36414111
- FBXO32: ExTRI2; PMID 35235147
- FGF2: ExTRI2; PMID 23132960
- FST: ExTRI2; PMID 29246685
- FZD4: ExTRI2 (0 up, 3 down); PMID 34219513
- G6PC1: ExTRI2 (0 up, 2 down); PMID 33052223, 25009184
- GATA6: ExTRI2 (1 up, 2 down); PMID 37914087
- GFPT2: ExTRI2; PMID 30885209
- GLB1: ExTRI2; PMID 36490326
- GSK3B: ExTRI2; PMID 28130175
- HDC: ExTRI2; PMID 37529050
- HIF1A: ExTRI2 (5 up, 9 down); PMID 31938419, 26481524, 25085992, 33436551, 36396113, 25175731, 20141841, 28653878 and 3 more
- HIPK2: ExTRI2 (0 up, 4 down); PMID 36172184
- HK1 (hexokinase 1): ExTRI2; PMID 31938256
- HK2: ExTRI2 (1 up, 3 down); PMID 28478957, 25808624, 31114231, 32523242
- HMGA2: ExTRI2; PMID 27180906
- HMGB1 (high mobility group box 1): ExTRI2; PMID 28685526, 34867200
- HUWE1: ExTRI2; PMID 26711340
- ICAM1: ExTRI2 (0 up, 6 down); PMID 35246513, 31063699, 26010430, 23201774, 23132960, 25688369
- IGF1: ExTRI2 (2 up, 1 down); PMID 37550003, 27519885
- IGF2: ExTRI2; PMID 36109503
- IGF2BP1: ExTRI2; PMID 27180906
- IGF2BP3: ExTRI2; PMID 27180906
- IGFBP2: ExTRI2; PMID 30143629
- IL1A: ExTRI2; PMID 26987016
- IL1B: ExTRI2 (1 up, 10 down); PMID 34233231, 31401381, 37394473, 30230565, 27534902, 26010430, 23132960, 36988443 and 2 more
- IL34 (interleukin 34): ExTRI2; PMID 36982232
- IL6 (interleukin 6): ExTRI2 (1 up, 12 down); PMID 34233231, 31401381, 28477980, 29686974, 23076146, 27534902, 30230565, 30700227 and 3 more
- INSR: ExTRI2; PMID 20847051
- IRS1: ExTRI2; PMID 20847051
- IRS2: ExTRI2; PMID 20847051
- ISG15 (ISG15 ubiquitin like modifier): GOA; PMID 21847107
- JUN: ExTRI2 (0 up, 4 down); PMID 34708329, 32143002, 32580272
- KAT2A (lysine acetyltransferase 2A): ExTRI2; PMID 23142079
- KEAP1 (kelch like ECH associated protein 1): ExTRI2; PMID 31318577
- KHDRBS1: ExTRI2; PMID 38172884, 32682786
- KIF5C: ExTRI2; PMID 28355567
- KLF4: ExTRI2 (1 up, 3 down); PMID 30577808, 37454109, 35123854
- KLRK1: ExTRI2; PMID 31661005
- KRT1: ExTRI2; PMID 37611438
- KRT10: ExTRI2; PMID 37611438
- LDHA: ExTRI2; PMID 31938256, 27534902, 32523242
- LIN28B: ExTRI2 (0 up, 4 down); PMID 27180906, 35978508, 7741545
- MAFB (MAF bZIP transcription factor B): ExTRI2; PMID 27189179
- MAPK3: ExTRI2; PMID 29373150
- MDM2: ExTRI2; PMID 33727672
- MIR122: ExTRI2 (0 up, 2 down); PMID 26748705, 36831330
- MIR33A: ExTRI2; PMID 28296196
- MLXIPL: ExTRI2 (0 up, 4 down); PMID 34425214
- MMP1: ExTRI2 (0 up, 2 down); PMID 25819580, 21981042
- MMP13: ExTRI2 (0 up, 4 down); PMID 24638860, 25819580
- MMP2 (matrix metallopeptidase 2): ExTRI2; PMID 23132960
- MMP3: ExTRI2; PMID 33568575
- MMP9: ExTRI2 (8 up, 4 down); PMID 35840633, 28904859, 27746184, 30230565, 30483801, 23132960, 27777384, 23136298
- MSR1: ExTRI2 (1 up, 4 down); PMID 31972266
- MSTN: ExTRI2 (1 up, 5 down); PMID 28928419, 34212132
- MTOR: ExTRI2 (0 up, 4 down); PMID 28653878, 34920961, 29957460, 34923569
- MYC: ExTRI2 (0 up, 6 down); PMID 25085992, 23217706, 28653878, 29957460, 7741545, 24332849
- MZF1: ExTRI2; PMID 28478957
- NAMPT (nicotinamide phosphoribosyltransferase): ExTRI2 (0 up, 2 down); PMID 30514106
- NFATC4: ExTRI2 (0 up, 6 down); PMID 30670969
- NKX3-2 (NK3 homeobox 2): ExTRI2; PMID 30894089
- NMNAT2: ExTRI2; PMID 30333863
- NOTCH1: ExTRI2 (1 up, 3 down); PMID 28871079, 36208355, 33324079, 34239868
- NOTCH2: ExTRI2 (1 up, 1 down); PMID 34239868
- NOTCH3: ExTRI2 (0 up, 4 down); PMID 29659670, 25807436
- NPPA: ExTRI2 (0 up, 2 down); PMID 27124607
- NPPB: ExTRI2 (0 up, 4 down); PMID 30670969, 27124607
- NR1H3: ExTRI2 (0 up, 3 down); PMID 34425214
- NR1H4: ExTRI2; PMID 35526796
- OLR1: ExTRI2; PMID 37607939
- PANX1: ExTRI2; PMID 37047732
- PARP1: ExTRI2 (2 up, 3 down); PMID 33542077, 21680843, 36414111, 34731617
- PCBP2: ExTRI2 (0 up, 3 down); PMID 24607900
- PCNA: ExTRI2; PMID 36396113
- PCSK9: ExTRI2 (1 up, 3 down); PMID 23974119, 36831330, 36988443, 38186648
- PDX1: ExTRI2 (2 up, 1 down); PMID 27457971
- PKM (pyruvate kinase M1/2): ExTRI2 (0 up, 2 down); PMID 26787900, 31938256
- PLAUR: ExTRI2; PMID 28871079
- PLIN2: ExTRI2; PMID 26657850
- POU5F1: ExTRI2 (1 up, 1 down); PMID 29557214, 29162538, 30630525
- PPARG: ExTRI2 (0 up, 2 down); PMID 34077730, 36278398, 30641770
- PPP3CA: ExTRI2 (0 up, 6 down); PMID 27534902, 37898986
- PRKAA1: ExTRI2 (1 up, 2 down); PMID 30256390, 33482921
- PTEN: ExTRI2 (1 up, 1 down); PMID 29957460
- PTGS2: ExTRI2 (2 up, 3 down); PMID 25320180, 23136298, 36414111
- PTPRC (protein tyrosine phosphatase receptor type C): ExTRI2 (0 up, 2 down); PMID 34051221
- RBBP8: ExTRI2; PMID 20829486, 23770684
- RELA: ExTRI2 (0 up, 3 down); PMID 33600943, 19135889, 21981042
- RHEB: ExTRI2; PMID 34923569
- RPTOR: ExTRI2; PMID 34923569
- RRAS2 (RAS related 2): ExTRI2; PMID 28406396
- RUNX2: ExTRI2 (2 up, 4 down); PMID 34793336, 36728900, 24510807, 36367517, 26189760, 29162538, 34981783
- SELP (selectin P): ExTRI2; PMID 31063699
- SERPINE1: ExTRI2 (0 up, 2 down); PMID 23201774, 23132960
- SHC1: ExTRI2 (0 up, 2 down); PMID 37634527
- SIRT1: ExTRI2; PMID 33727672
- SIRT2: ExTRI2; PMID 26896748
- SLC2A1: ExTRI2 (2 up, 3 down); PMID 32983963, 30256390, 31114231, 24785705, 32523242
- SLC2A2: ExTRI2 (2 up, 1 down); PMID 27457971
- SMAD2: ExTRI2 (0 up, 2 down); PMID 32535965
- SMAD3: ExTRI2 (0 up, 3 down); PMID 32305562, 32143002, 35506565
- SOST: ExTRI2; PMID 37626845
- SOX6: ExTRI2 (0 up, 2 down); PMID 35379817
- SOX9: ExTRI2; PMID 34804128
- SP7: ExTRI2 (0 up, 2 down); PMID 29162538, 26189760
- SPIB: ExTRI2; PMID 33869219
- SPTBN1: ExTRI2; PMID 35506565
- SREBF1: ExTRI2 (0 up, 8 down); PMID 34425214, 24012758, 34923569, 28558631, 31471020
- SREBF2: ExTRI2 (0 up, 5 down); PMID 23881913, 24012758, 36831330, 28558631, 35506565
- STAT3: ExTRI2 (1 up, 4 down); PMID 32278654, 27124607, 28656307
- STAT5A: ExTRI2; PMID 36496445
- SYT1: ExTRI2; PMID 24510807
- TBX3: ExTRI2; PMID 38081972
- TERF2: ExTRI2 (0 up, 2 down); PMID 27923994
- TET1: ExTRI2 (0 up, 2 down); PMID 29227545
- TFAM: ExTRI2 (0 up, 2 down); PMID 33875574
- TGFB2: ExTRI2 (0 up, 3 down); PMID 26987016
- TIMP1: ExTRI2; PMID 30943401
- TLR4: ExTRI2 (0 up, 2 down); PMID 30105859, 30989475
- TNF (tumor necrosis factor): ExTRI2 (9 up, 9 down); PMID 23086953, 27534902, 35150745, 23552949, 19151729, 26010430, 23076146, 36414111 and 5 more
- TNFRSF11B: ExTRI2 (1 up, 1 down); PMID 32599221, 29162538
- TNFSF4: ExTRI2 (0 up, 3 down); PMID 27249230
- TP53: ExTRI2, GOA (1 up, 6 down); PMID 29474172, 34713381, 29233643
- TRPV1: ExTRI2 (3 up, 3 down); PMID 31194993, 32236974, 31701920
- TWIST1: ExTRI2 (1 up, 4 down); PMID 25197348, 37640899, 30675128
- TXNIP (thioredoxin interacting protein): ExTRI2 (0 up, 10 down); PMID 35562171, 29322219, 33600943
- UBE3A: ExTRI2; PMID 29217762
- UTRN: ExTRI2 (2 up, 1 down); PMID 35859073
- VCAM1: ExTRI2 (0 up, 7 down); PMID 31063699, 37819455, 26010430, 36414111, 27249230
- VEGFA: ExTRI2 (0 up, 6 down); PMID 29049850, 31938419, 23132960, 37603612
- WNT1: ExTRI2; PMID 37736721
- WNT4: ExTRI2; PMID 34212132
- XIAP: ExTRI2; PMID 31842909
- XRCC6: ExTRI2; PMID 28238784
- YAP1: ExTRI2 (0 up, 4 down); PMID 36036554, 36135334
- ZEB2: ExTRI2 (0 up, 4 down); PMID 29535552, 37566546

Targets with no sign in the literature, given a negative sign by the database's default rules (27):
- FGF23 (fibroblast growth factor 23): ExTRI2; PMID 37198221
- IGFBP1 (insulin like growth factor binding protein 1): ExTRI2; PMID 22367546
- MIR766 (microRNA 766): ExTRI2; PMID 23653361
- NCOA4 (nuclear receptor coactivator 4): ExTRI2; PMID 36463827
- MTF1 (metal regulatory transcription factor 1): ExTRI2; PMID 31295533
- NRF1 (nuclear respiratory factor 1): ExTRI2; PMID 30641770
- GSR (glutathione-disulfide reductase): ExTRI2; PMID 34584907
- CYP24A1 (cytochrome P450 family 24 subfamily A member 1): ExTRI2; PMID 32483423
- CD36 (CD36 molecule (CD36 blood group)): ExTRI2; PMID 28723567
- CLOCK (clock circadian regulator): ExTRI2; PMID 30782483
- SQSTM1 (sequestosome 1): ExTRI2; PMID 32394328
- HDAC9 (histone deacetylase 9): ExTRI2; PMID 35668088
- FGF21 (fibroblast growth factor 21): ExTRI2; PMID 24933399
- USP10 (ubiquitin specific peptidase 10): ExTRI2; PMID 24332849
- FXN (frataxin): ExTRI2; PMID 36133907
- MUTYH (mutY DNA glycosylase): ExTRI2; PMID 26063178
- AIM2 (absent in melanoma 2): ExTRI2; PMID 38172884
- GSDMD (gasdermin D): ExTRI2; PMID 38172884
- ACE (angiotensin I converting enzyme): ExTRI2; PMID 33631165
- CRH (corticotropin releasing hormone): ExTRI2; PMID 34584907
- MT1X (metallothionein 1X): ExTRI2; PMID 31295533
- TNFSF11 (TNF superfamily member 11): ExTRI2; PMID 33147653
- GJA1 (gap junction protein alpha 1): ExTRI2; PMID 37047732
- COL3A1 (collagen type III alpha 1 chain): ExTRI2; PMID 21981042
- CASP8 (caspase 8): ExTRI2; PMID 28677777
- PER2 (period circadian regulator 2): ExTRI2; PMID 30782483
- PCK2 (phosphoenolpyruvate carboxykinase 2, mitochondrial): ExTRI2; PMID 25261554

Regulator: SIRT6 (sirtuin 6)
